MNXR110726: (1R,2S)-naphthalene 1,2-oxide hydrolase

Reaction: 1,2-dihydronaphthalene-1,2-diol (MNXM114239) = (1R,2S)-naphthalene 1,2-oxide (MNXM3390) + H2O (WATER)
Mass and charge balanced.
EC numbers: 3.3.2.9 (microsomal epoxide hydrolase)

The same reaction in each source database:
- KEGG R07013 ((1R,2S)-naphthalene 1,2-oxide hydrolase): (1R,2S)-Naphthalene 1,2-oxide + H2O <=> 1,2-Dihydronaphthalene-1,2-diol
- ModelSEED rxn04820 ((1R,2S)-naphthalene 1,2-oxide hydrolase; R07013): H2O + (1R,2S)-Naphthalene epoxide = 1,2-Dihydronaphthalene-1,2-diol
- VMH HMR_7004: Water + naphthalene epoxide => 1,2-Dihydronaphthalene-1,2-Diol
